Relations of Homo sapiens LCT in Recon X, through Pathway Commons
Pathway Commons derived these pairs by rule from the database's reactions. Any PMIDs belong to those reactions, and may not test the pair.

LCT catalyses a step that precedes the step catalysed by AMY1A [PMID 385176, 890964, 5774109, 8528071]; AMY1B [PMID 385176, 890964, 5774109, 8528071]; AMY1C [PMID 385176, 890964, 5774109, 8528071]; AMY2A [PMID 385176, 890964, 5774109, 8528071]; AMY2B [PMID 385176, 890964, 5774109, 8528071]; FASN [PMID 3109378, 5774109]; LYZL1 [PMID 385176, 890964, 5774109, 8528071]; SLC2A1 [PMID 1701966, 1756912, 1918382, 2182619, 2656669, 3103217 and 56 more]; SLC2A10 [PMID 1701966, 1756912, 1918382, 2182619, 2656669, 3103217 and 55 more]; SLC2A11 [PMID 1701966, 2182619, 2656669, 3103217, 3170580, 3399500 and 24 more]; SLC2A12 [PMID 1701966, 1756912, 1918382, 2182619, 2656669, 3103217 and 53 more]; SLC2A14 [PMID 1701966, 1756912, 1918382, 2182619, 2656669, 3103217 and 53 more]; SLC2A2 [PMID 1701966, 1756912, 1918382, 2182619, 2656669, 3103217 and 53 more]; SLC2A3 [PMID 1701966, 1756912, 1918382, 2182619, 2656669, 3103217 and 53 more]; SLC2A4 [PMID 1701966, 1756912, 1918382, 2182619, 2656669, 3103217 and 53 more]; SLC2A6 [PMID 1701966, 1756912, 1918382, 2182619, 2656669, 3103217 and 53 more]; SLC2A7 [PMID 1701966, 2182619, 2656669, 3103217, 3170580, 3399500 and 24 more]; SLC2A8 [PMID 1701966, 1756912, 1918382, 2182619, 2656669, 3103217 and 53 more]; SLC2A9 [PMID 1701966, 2182619, 2656669, 3103217, 3170580, 3399500 and 24 more]; SLC5A1 [PMID 1415574, 2490366, 3897250, 5774109, 7487100, 8063771 and 17 more]; SLC5A10 [PMID 1372904, 1415574, 5774109, 7537337, 7789985, 8282810 and 4 more]; SLC5A12 [PMID 1372904, 1415574, 5774109, 7537337, 7789985, 8282810 and 4 more]; SLC5A2 [PMID 1372904, 1415574, 3897250, 5774109, 7487100, 7537337 and 16 more]; SLC5A3 [PMID 1372904, 1415574, 5774109, 7537337, 7789985, 8282810 and 4 more]; SLC5A9 [PMID 1372904, 1415574, 3897250, 5774109, 7487100, 7537337 and 15 more].
LCT controls consumption of lactose [PMID 3897250, 5774109, 6786877, 7487100, 8951031, 12692040 and 4 more].
LCT controls production of D-galactopyranose [PMID 5774109]; D-glucopyranose [PMID 5774109, 6786877, 12594539].